Dopamine
Caenorhabditis elegans, Comparative Toxicogenomics Database, MeSH D004298

Dopamine results in decreased activity of protein:
- mod-1 (PMID 15654117)

Interactions in context:
- BLI-3 protein affects the reaction [Dopamine affects the susceptibility to Manganese] (PMID 20865164)
- BLI-3 protein results in increased metabolism of Dopamine (PMID 20865164)
- CAT-1 protein affects the secretion of Dopamine (PMID 20865164)
- [CAT-1 protein affects the secretion of Dopamine] which affects the susceptibility to Manganese (PMID 20865164)
- Bupropion inhibits the reaction [DAT-1 protein results in increased transport of Dopamine] (PMID 29069497)
- [Bupropion results in decreased activity of DAT-1 protein] which results in increased abundance of Dopamine (PMID 29069497)
- [[Bupropion results in decreased activity of DAT-1 protein] which results in increased abundance of Dopamine] which affects the susceptibility to 1-nonanol (PMID 29069497)
- DAT-1 protein results in increased transport of Dopamine (PMID 20865164, 29069497)
- [DAT-1 protein results in increased transport of Dopamine] which affects the susceptibility to Manganese (PMID 20865164)
- [DOP-1 protein co-treated with DOP-2 protein co-treated with DOP-3 protein] affects the abundance of Dopamine (PMID 20865164)
- [[DOP-1 protein co-treated with DOP-2 protein co-treated with DOP-3 protein] affects the abundance of Dopamine] which affects the susceptibility to Manganese (PMID 20865164)
- DOP-3 protein results in increased susceptibility to Dopamine (PMID 30886012)
- Dopamine inhibits the reaction [Serotonin binds to and results in increased activity of MOD-1 protein] (PMID 15654117)

Effects on cell and tissue processes:
- 3-Hydroxybutyric Acid inhibits the reaction [harman affects the reaction [Dopamine affects behavior]] (PMID 29069497)
- Dopamine affects behavior (PMID 29069497)
- [Dopamine affects behavior] which affects the susceptibility to 1-nonanol (PMID 29069497)
- harman affects the reaction [Dopamine affects behavior] (PMID 29069497)
- [[LRRK2 gene mutant form results in increased susceptibility to [Copper Sulfate results in increased abundance of Copper]] which results in decreased dopamine biosynthetic process] which results in decreased abundance of Dopamine (PMID 39067045)
- [[PRKN gene mutant form results in increased susceptibility to [Copper Sulfate results in increased abundance of Copper]] which results in decreased dopamine biosynthetic process] which results in decreased abundance of Dopamine (PMID 39067045)
- [graphene oxide affects dopamine metabolic process] which results in decreased abundance of Dopamine, in Body Regions (PMID 31862286)
- [lead nitrate affects dopamine metabolic process] which results in decreased abundance of Dopamine, in Body Regions (PMID 31862286)
- [Methomyl affects dopamine metabolic process] which results in decreased abundance of Dopamine, in Body Regions (PMID 33508380)
- [Valproic Acid affects dopamine metabolic process] which results in decreased abundance of Dopamine, in Body Regions (PMID 31862286)
- Dopamine inhibits the reaction [CAT-4 protein affects the reaction [glyceryl 2-arachidonate results in decreased forward locomotion]], in Body Regions (PMID 30886012)
- [Serotonin co-treated with Dopamine] inhibits the reaction [CAT-4 protein affects the reaction [glyceryl 2-arachidonate results in decreased forward locomotion]], in Body Regions (PMID 30886012)
- [[N-(1,3-dimethylbutyl)-N'-phenyl-p-phenylenediamine quinone affects regulation of dopamine metabolic process] which results in decreased abundance of Dopamine] which results in decreased locomotory behavior, in Body Regions (PMID 37777057)
- [graphene oxide affects neurotransmitter biosynthetic process] which results in decreased abundance of Dopamine, in Body Regions (PMID 31862286)
- [lead nitrate affects neurotransmitter biosynthetic process] which results in decreased abundance of Dopamine, in Body Regions (PMID 31862286)
- [Valproic Acid affects neurotransmitter biosynthetic process] which results in decreased abundance of Dopamine, in Body Regions (PMID 31862286)
- [N-(1,3-dimethylbutyl)-N'-phenyl-p-phenylenediamine quinone affects regulation of dopamine metabolic process] which results in decreased abundance of Dopamine, in Body Regions (PMID 37777057)
- [Reserpine affects regulation of dopamine metabolic process] which results in decreased abundance of Dopamine (PMID 25579234)
